Organism: Pseudomonas aeruginosa PAO1
Location: Cytoplasmic Membrane

Protein: TadB TadB (tadB, PA4301); also called tadB